Pathway figure: In Silico Genomic and Metabolic Atlas of Limosilactobacillus reuteri DSM 20016: An Insight into Human Health
Paper: In Silico Genomic and Metabolic Atlas of Limosilactobacillus reuteri DSM 20016: An Insight into Human Health. Paisleigh Smythe, et al. Microorganisms. 2022 Jul;10(7):1341. PMC9320016, F16

Caption: (a) Butanoate metabolism pathway within the bacterium, which is mostly complete. The last step may utilize a thioesterase. (b) Fas II cluster pathway, which can form butyryl acid and other long-chain fatty acids. Largely complete within L. reuteri DSM 20016.
